A drug

Properties:
  Source: Digitalis purpurea
  Component: Digitoxin, Gitaloxin, Gitoxin, F-Gitonin

Efficacy:
  Cardiotonic

Class:
  Cardiovascular agent
  DG01703  Cardiotonic
  DG01698  Cardiac glycoside
  DG01697  Digitalis cardiac glycoside

This drug is Digitalis (USP).
KEGG drug D03819
Also called: Digiglusin (TN)

Classification:
  Anatomical Therapeutic Chemical (ATC) classification > C CARDIOVASCULAR SYSTEM > C01 CARDIAC THERAPY > C01A CARDIAC GLYCOSIDES > C01AA Digitalis glycosides > C01AA03 Digitalis leaves
  Crude drugs > Dicot plants: asterids > Lamiaceae (mint family)
  Drug groups > Cardiovascular agent > DG01703  Cardiotonic > DG01698  Cardiac glycoside > DG01697  Digitalis cardiac glycoside

Comment:
  Plantaginaceae (speedwell family) digitalis (foxglove) leaf
  Containing of digitalis glycoside
  ATC code: C01AA03

Cross-references:
  CAS: 8031-42-3
  PubChem: 17397906
